Organism: Corynebacterium diphtheriae (strain ATCC 700971 / NCTC 13129 / Biotype gravis)

Sub-pathway: CoA from (R)-pantothenate
Step 1 of 5: Pantothenate kinase, gene coaA (DIP0931), UniProt Q6NI48, EC 2.7.1.33
  (R)-pantothenate + ATP = (R)-4'-phosphopantothenate + ADP + H(+) [RHEA:16373]
  Location: Cytoplasm
  Evidence for the pathway: by sequence model
Step 4 of 5: Phosphopantetheine adenylyltransferase, gene coaD (DIP1139), UniProt Q6NHJ8, EC 2.7.7.3
  (R)-4'-phosphopantetheine + ATP + H(+) = 3'-dephospho-CoA + diphosphate [RHEA:19801]
  Cofactors: Mg(2+)
  Location: Cytoplasm
  Evidence for the pathway: by sequence model
Step 5 of 5: Dephospho-CoA kinase, gene coaE (DIP1152), UniProt Q6NHI5, EC 2.7.1.24
  3'-dephospho-CoA + ATP = ADP + CoA + H(+) [RHEA:18245]
  Location: Cytoplasm
  Evidence for the pathway: by sequence model

Pathway: coenzyme A biosynthesis (cofactor biosynthesis) in Corynebacterium diphtheriae (strain ATCC 700971 / NCTC 13129 / Biotype gravis).
